(3R)-3-hydroxy-2,3-dihydrotabersonine (cpd35801) in ModelSEED biochemistry

formula C21H27N2O3, charge 1, mass 355.456; SMILES CC[C@]12C=CC[NH+]3CC[C@@]4(c5ccccc5NC4[C@@](O)(C(=O)OC)C1)[C@@H]32; InChIKey GITWMSHGVHCOTC-LWKDCUQFSA-O

Synonyms: N-demethylvindolidine

MetaCyc CPD-19898

Consumed in:
- S-Adenosyl-L-methionine + (3R)-3-hydroxy-2,3-dihydrotabersonine <=> S-Adenosyl-homocysteine + H+ + desacetoxyvindorosine (rxn40762, EC 2.1.1.99)
- Acceptor + (3R)-3-hydroxy-2,3-dihydrotabersonine <=> Donor-H2 + (3R)-3-hydroxy-1,2-didehydro-2,3-dihydrotabersonine (rxn46171, EC 1.1.99.41)